MNXR167001: reaction in the MetaNetX namespace

Reaction: 13-methyltetradecanal + phosphoethanolamine = 15-methylhexadecasphinganine 1-phosphate
Mass and charge balanced.
Compounds:
- 13-methyltetradecanal (MNXM101402; chebi:71034), C15H30O, charge 0, SMILES CC(C)CCCCCCCCCCCC=O
- phosphoethanolamine (MNXM187; chebi:58190), C2H7NO4P, charge -1, SMILES [NH3+]CCOP(=O)([O-])[O-]
- 15-methylhexadecasphinganine 1-phosphate (MNXM97185; chebi:71030), C17H37NO5P, charge -1, SMILES CC(C)CCCCCCCCCCC[C@@H](O)[C@@H]([NH3+])COP(=O)([O-])[O-]

The same reaction in each source database:
- Rhea 34743: 15-methylhexadecasphinganine 1-phosphate = 13-methyltetradecanal + phosphoethanolamine
